Pathway figure: Metal ion-based Nanomaterials Related to GLUT1
Paper: Targeting Glucose Transporter 1 (GLUT1) in Cancer: Molecular Mechanisms and Nanomedicine Applications. Zhen Ren, et al. Int J Nanomedicine. 2025;20(NA). PMC12481445, F3
Automatic matches of the figure's words to Homo sapiens gene names (unchecked): GAPDH, CS, POLI, HK2, CD4

Caption: Metal ion-based Nanomaterials Related to GLUT1. (A) A “nano-energy disruptor” capable of specifically disrupting Zn(II) homeostasis. Reprinted from Wu S, Zhang K, Liang Y, et al. Nano-enabled tumor systematic energy exhaustion via zinc (II) interference mediated glycolysis inhibition and specific GLUT1 depletion. Adv Sci. 2022;9(7):e2103534. © 2021 The Authors. Advanced Science published by Wiley-VCH GmbH.60 (B) CS/NPs leverage coordinated Zn2+ to disrupt glycolysis and downregulate GLUT1 expression. Reprinted from Zhang X, Tian H, Chen Y, et al. A metal-organic nanoframework for efficient colorectal cancer immunotherapy by the cGAS-STING pathway activation and immune checkpoint blockade. J Nanobiotechnol. 2024;22(1):592. Creative Commons.61 (C) Engineered AuNPs@anti-miR-21/siGlut1 complexes. Reprinted from Li J, Yu J, Fang Q, Du Y, Zhang X. Gold nanoparticle delivery of Glut1 SiRNA facilitates glucose starvation therapy in lung cancer. Chembiochem. 2024;25(12):e202400239. Copyright © 2024 Wiley-VCH GmbH.62 (D) Polymers conjugated with folate-modified AuNPs. Reprinted from Acta Biomater. Volume 158. Sun L, Liu Y, Yang N, et al. Gold nanoparticles inhibit tumor growth via targeting the Warburg effect in a c-Myc-dependent way. 583–598. Copyright © 2023. Published by Elsevier Ltd.63
